Relations of Homo sapiens NBPF19 in Comparative Toxicogenomics Database, through Pathway Commons

NBPF19 is affected by Aflatoxin B2 alpha [PMID 30157460]; N(alpha)-methyl-L-tryptophan [PMID 31054353]; S-(1,2-dichlorovinyl)-L-cysteine [PMID 35811015]; Securinine [PMID 32662633]; aflatoxin B1 [PMID 30157460]; all-trans-retinoic acid [PMID 33167477]; aristolochic acid A [PMID 33212167]; benzo[a]pyrene [PMID 30157460]; benzo[e]pyrene [PMID 30157460]; cadmium atom [PMID 35301059]; lipopolysaccharide [PMID 35811015]; methapyrilene [PMID 30157460].